Reaction: L-alanine + L-valine + ATP = ADP + Ala-Val + phosphate
Not balanced or not checked.
Compounds:
- L-alanine (MNXM1105732; chebi:57972), C3H7NO2, charge 0, SMILES C[C@H]([NH3+])C(=O)[O-]
- L-valine (MNXM199; chebi:57762), C5H11NO2, charge 0, SMILES CC(C)[C@H]([NH3+])C(=O)[O-]
- ATP (MNXM3; chebi:30616), C10H12N5O13P3, charge -4, SMILES NC1=NC=NC2=C1N=CN2[C@@H]1O[C@H](COP(=O)([O-])OP(=O)([O-])OP(=O)([O-])[O-])[C@@H](O)[C@H]1O
- ADP (MNXM40333; chebi:456216), C10H12N5O10P2, charge -3, SMILES NC1=NC=NC2=C1N=CN2[C@@H]1O[C@H](COP(=O)([O-])OP(=O)([O-])[O-])[C@@H](O)[C@H]1O
- Ala-Val (MNXM729888; seedM:cpd15594)
- phosphate (MNXM9; chebi:43474), HO4P, charge -2, SMILES [H]OP(=O)([O-])[O-]

The same reaction in each source database:
- ModelSEED: ATP + L-Alanine + L-Valine = ADP + Phosphate + H+ + Ala-Val

Names: L-amino acid ligase (Ala-Val); LAAL11

Source identifiers: ModelSEED rxn09899
MetaNetX MNXR145346
